Organism: Pinus pinaster (Maritime pine)

Member: Phosphoribulokinase, UniProt P81664, EC 2.7.1.19
  D-ribulose 5-phosphate + ATP = D-ribulose 1,5-bisphosphate + ADP + H(+) [RHEA:19365]
  Regulation: Light regulated via thioredoxin by reversible oxidation/reduction of sulfhydryl/disulfide groups.
  Location: Plastid, chloroplast

Pathway: Calvin cycle (carbohydrate biosynthesis) in Pinus pinaster (Maritime pine).
